Tyrosine, Tryptophan, and Phenylalanine Metabolism in Saccharomyces cerevisiae S288C
Subsystem of OptFlux repository model iTO977, a genome-scale metabolic model of Saccharomyces cerevisiae S288C. It holds 5 reactions and 6 genes.

1. N-formyl-L-kynurenine amidohydrolase
   N-formyl-L-kynurenine <=> formate_CH2O2 + L-kynurenine_C10H12N2O3  (cytoplasm)
   Genes: BNA7

2. N-Formyl-L-kynurenine amidohydrolase
   L-formylkynurenine_C11H12N2O4 <=> formate_CH2O2 + L-kynurenine_C10H12N2O3  (cytoplasm)
   Genes: BNA3

3. L-tyrosine N-formyltransferase
   10-formyltetrahydrofolate_C20H23N7O7 + L-tyrosine_C9H11NO3 => 5,6,7,8-Tetrahydrofolate_C19H23N7O6 + N-Formyl-L-tyrosine_C10H11NO4  (cytoplasm)
   Genes: DIT1

4. N-formyltyrosine oxidase
   NADPH_C21H30N7O17P3 + 2 N-Formyl-L-tyrosine_C10H11NO4 => N,N-bisformyl-dityrosine_C20H20N2O8 + NADP(+)_C21H28N7O17P3  (cytoplasm)
   Genes: DIT2 and NCP1

5. Indole-3-pyruvate decarboxylase
   Indolepyruvate_C11H9NO3 <=> Indole-3-acetaldehyde_C10H9NO + CO2_CO2  (cytoplasm)
   Genes: ARO10